MNXR199391: methoxylated aromatic compound--corrinoid protein Co-methyltransferase

Reaction: a [methyl-Co(III) methoxylated-aromatic-compound-specific corrinoid protein] (MNXM1561000) + catechol (MNXM731896) = a [Co(I) methoxylated-aromatic-compound-specific corrinoid protein] (MNXM1562799) + H(+) (MNXM1) + guaiacol (MNXM731226)
Mass and charge balanced.
Compounds:
- a [methyl-Co(III) methoxylated-aromatic-compound-specific corrinoid protein] (MNXM1561000; metacycM:Methyl-MtoC-Proteins), C55H82CoN14O9*2, charge 1, SMILES [*]N[C@@H](CC1=CNC=[N+]1[Co-3]123(C)N4C5=C(C)C6=[N+]1C(=CC1=[N+]2C(=C(C)C2=[N+]3[C@@](C)([C@H]4[C@H](CC(N)=O)[C@@]5(C)CCC(=O)NC[C@@H](C)O)[C@@](C)(CC(N)=O)[C@@H]2CCC(N)=O)[C@@](C)(CC(N)=O)[C@@H]1CCC(N)=O)C(C)(C)[C@@H]6CCC(N)=O)C([*])=O
- catechol (MNXM731896; chebi:18135), C6H6O2, charge 0, SMILES OC1=CC=CC=C1O
- a [Co(I) methoxylated-aromatic-compound-specific corrinoid protein] (MNXM1562799; metacycM:Co1-MtoC-Proteins), C54H79CoN14O9*2, charge 0, SMILES [*]N[C@@H](CC1=CNC=[N+]1[Co-4]123N4C5=C(C)C6=[N+]1C(=CC1=[N+]2C(=C(C)C2=[N+]3[C@@](C)([C@H]4[C@H](CC(N)=O)[C@@]5(C)CCC(=O)NC[C@@H](C)O)[C@@](C)(CC(N)=O)[C@@H]2CCC(N)=O)[C@@](C)(CC(N)=O)[C@@H]1CCC(N)=O)C(C)(C)[C@@H]6CCC(N)=O)C([*])=O
- H(+) (MNXM1; mnx:PROTON), H, charge 1, SMILES [H+]
- guaiacol (MNXM731226; chebi:28591), C7H8O2, charge 0, SMILES COC1=CC=CC=C1O
EC numbers: 2.1.1.382 (methoxylated aromatic compound--corrinoid protein Co-methyltransferase)

The same reaction in each source database:
- MetaCyc RXN-22567: guaiacol + a [Co(I) methoxylated-aromatic-compound-specific corrinoid protein] + H+ => catechol + a [methyl-Co(III) methoxylated-aromatic-compound-specific corrinoid protein]
